St3gal1 (CMP-N-acetylneuraminate-beta-galactosamide-alpha-2,3-sialyltransferase 1, P54751), Mus musculus

Lipid metabolism enzyme curated in SwissLipids (SLP:000001413). Curated reactions: 3.

- CMP-N-acetyl-beta-neuraminate + Ganglioside GD1b => CMP(2-) + Ganglioside GT1b + H+ [RHEA:48241]
- CMP-N-acetyl-beta-neuraminate + Ganglioside GA1 => CMP(2-) + H+ + Ganglioside GM1b [RHEA:48245]
- CMP-N-acetyl-beta-neuraminate + Ganglioside GM1 (d18:1(4E)/18:0) => H+ + CMP(2-) + Ganglioside GD1a (d18:1(4E)/18:0) [RHEA:48249]